# (-)-selegiline
Type: chemical
Organism: Homo sapiens
Identifier: CHEBI:9086

Targets:
- (-)-selegiline (chemical) down-regulates the activity of MAOB by chemical inhibition. PMID 21377879